# Mechanical Allodynia
Organism: Homo sapiens
Source: DisGeNet, disease

Members (83):
- ADM, AGER, AGT, AIF1, ALOX12, ALOX5, AVP, BDKRB1, BDKRB2, CACNA1H, CACNA2D1, CALCA, CAMK2A, CARTPT, CCKBR, CCL2, CNR1, CNR2, COMT, CRHR1, CSK, CXCL8, DRD3, EDN1, FOS, GAL, GDNF, GFAP, GRIN1, GRIN2B, HMGB1, HOXD1, HTR2A, IGF1, IL10, IL1A, IL1B, IL1RN, IL6, INSR, ITGA2, KNG1, MAPK1, MAPK3, MAPK7, MAPK8, MAPK9, MC1R, MMP3, MPZ
- NGF, NOS1, NOS2, NTF3, OPRM1, P2RX2, P2RX3, PDYN, PNOC, PRKCE, PRKCG, PRKCZ, PROK2, PROKR1, PTGER1, PTGS1, PTGS2, PTHLH, RAF1, SCN10A, SCN11A, SLC12A5, SPARC, SYN2, TAC1, TACR1, THBD, TNF, TNFRSF11B, TRPA1, TRPV1, TRPV4, VIP